Left side:
- 1-hexadecanoyl-sn-glycero-3-phosphate [1-palmitoyl-sn-glycerol 3-phosphate(2−)]: CHEBI:57518; formula C19H37O7P, charge -2; SMILES CCCCCCCCCCCCCCCC(=O)OC[C@@H](O)COP(=O)([O-])[O-]
- (9Z)-octadecenoyl-CoA [oleoyl-CoA(4−)]: CHEBI:57387; formula C39H64N7O17P3S, charge -4; SMILES CCCCCCCC/C=C\CCCCCCCC(=O)SCCNC(=O)CCNC(=O)[C@H](O)C(C)(C)COP(=O)([O-])OP(=O)([O-])OC[C@H]1O[C@@H](n2cnc3c(N)ncnc32)[C@H](O)[C@@H]1OP(=O)([O-])[O-]
Right side:
- 1-hexadecanoyl-2-(9Z-octadecenoyl)-sn-glycero-3-phosphate [1-palmitoyl-2-oleoyl-sn-glycero-3-phosphate(2−)]: CHEBI:64839; formula C37H69O8P, charge -2; SMILES CCCCCCCC/C=C\CCCCCCCC(=O)O[C@H](COC(=O)CCCCCCCCCCCCCCC)COP(=O)([O-])[O-]
- CoA [coenzyme A(4−)]: CHEBI:57287; formula C21H32N7O16P3S, charge -4; SMILES CC(C)(COP(=O)([O-])OP(=O)([O-])OC[C@H]1O[C@@H](n2cnc3c(N)ncnc32)[C@H](O)[C@@H]1OP(=O)([O-])[O-])[C@@H](O)C(=O)NCCC(=O)NCCS
Reaction SMILES (left to right): CCCCCCCCCCCCCCCC(=O)OC[C@@H](O)COP(=O)([O-])[O-].CCCCCCCC/C=C\CCCCCCCC(=O)SCCNC(=O)CCNC(=O)[C@H](O)C(C)(C)COP(=O)([O-])OP(=O)([O-])OC[C@H]1O[C@@H](N2C=NC3=C2N=CN=C3N)[C@H](O)[C@@H]1OP(=O)([O-])[O-]>>[H][C@@](COC(=O)CCCCCCCCCCCCCCC)(COP(=O)([O-])[O-])OC(=O)CCCCCCC/C=C\CCCCCCCC.CC(C)(COP(=O)([O-])OP(=O)([O-])OC[C@H]1O[C@@H](N2C=NC3=C2N=CN=C3N)[C@H](O)[C@@H]1OP(=O)([O-])[O-])[C@@H](O)C(=O)NCCC(=O)NCCS
Status: approved, chemically balanced.

Enzymes curated in Swiss-Prot (35 proteins, 11 organisms):
- Homo sapiens (Human): AGPAT2, 1-acyl-sn-glycerol-3-phosphate acyltransferase beta (O15120; physiological direction left-to-right; experimental; PMID:21873652); GPAT3, Glycerol-3-phosphate acyltransferase 3 (Q53EU6; physiological direction left-to-right; experimental; PMID:19318427); LCLAT1, Lysocardiolipin acyltransferase 1 (Q6UWP7; physiological direction left-to-right; experimental; PMID:16620771); MBOAT2, Membrane-bound glycerophospholipid O-acyltransferase 2 (Q6ZWT7; physiological direction left-to-right; experimental; PMID:18772128); LPCAT2, Lysophosphatidylcholine acyltransferase 2 (Q7L5N7; physiological direction left-to-right; experimental; PMID:20363836); ABHD5, 1-acylglycerol-3-phosphate O-acyltransferase ABHD5 (Q8WTS1; physiological direction left-to-right; by similarity); AGPAT1, 1-acyl-sn-glycerol-3-phosphate acyltransferase alpha (Q99943; physiological direction left-to-right; experimental; PMID:21873652); AGPAT3, 1-acyl-sn-glycerol-3-phosphate acyltransferase gamma (Q9NRZ7; physiological direction left-to-right; experimental; PMID:21173190); AGPAT5, 1-acyl-sn-glycerol-3-phosphate acyltransferase epsilon (Q9NUQ2; physiological direction left-to-right; experimental; PMID:21173190)
- Mus musculus (Mouse): Agpat1, 1-acyl-sn-glycerol-3-phosphate acyltransferase alpha (O35083; physiological direction left-to-right; by similarity); Lclat1, Lysocardiolipin acyltransferase 1 (Q3UN02; physiological direction left-to-right; by similarity); Lpcat2, Lysophosphatidylcholine acyltransferase 2 (Q8BYI6; physiological direction left-to-right; by similarity); Gpat3, Glycerol-3-phosphate acyltransferase 3 (Q8C0N2; physiological direction left-to-right; by similarity); Agpat2, 1-acyl-sn-glycerol-3-phosphate acyltransferase beta (Q8K3K7; physiological direction left-to-right; by similarity); Agpat5, 1-acyl-sn-glycerol-3-phosphate acyltransferase epsilon (Q9D1E8; physiological direction left-to-right; by similarity); Agpat3, 1-acyl-sn-glycerol-3-phosphate acyltransferase gamma (Q9D517; physiological direction left-to-right; experimental; PMID:19114731); Abhd5, 1-acylglycerol-3-phosphate O-acyltransferase ABHD5 (Q9DBL9; physiological direction left-to-right; experimental; PMID:19801371)
- Saccharomyces cerevisiae (strain ATCC 204508 / S288c) (Baker's yeast): SLC1, 1-acyl-sn-glycerol-3-phosphate acyltransferase (P33333; physiological direction left-to-right; experimental; PMID:17675291); LOA1, Lysophosphatidic acid:oleoyl-CoA acyltransferase 1 (Q06508; physiological direction left-to-right; experimental; PMID:22090344)
- Bos taurus (Bovine): AGPAT1, 1-acyl-sn-glycerol-3-phosphate acyltransferase alpha (Q95JH2; physiological direction left-to-right; by similarity)
- Danio rerio (Zebrafish) (Brachydanio rerio): lpcat2, Lysophosphatidylcholine acyltransferase 2 (Q502J0; physiological direction left-to-right; by similarity); gpat3, Glycerol-3-phosphate acyltransferase 3 (Q6DG38; physiological direction left-to-right; by similarity); lclat1, Lysocardiolipin acyltransferase 1 (Q6NYV8; physiological direction left-to-right; by similarity)
- Gallus gallus (Chicken): LCLAT1, Lysocardiolipin acyltransferase 1 (Q5F3X0; physiological direction left-to-right; by similarity); mboat2, Membrane-bound glycerophospholipid O-acyltransferase 2 (Q5ZKL6; physiological direction left-to-right; by similarity); GPAT3, Glycerol-3-phosphate acyltransferase 3 (Q5ZLL8; physiological direction left-to-right; by similarity)
- Ovis aries (Sheep): AGPAT1, 1-acyl-sn-glycerol-3-phosphate acyltransferase alpha (Q95JH0; physiological direction left-to-right; by similarity)
- Pongo abelii (Sumatran orangutan) (Pongo pygmaeus abelii): AGPAT3, 1-acyl-sn-glycerol-3-phosphate acyltransferase gamma (Q5RA57; physiological direction left-to-right; by similarity); ABHD5, 1-acylglycerol-3-phosphate O-acyltransferase ABHD5 (Q5RBI4; physiological direction left-to-right; by similarity)
- Rattus norvegicus (Rat): Lpcat2, Lysophosphatidylcholine acyltransferase 2 (P0C1Q3; physiological direction left-to-right; by similarity); Mboat2, Membrane-bound glycerophospholipid O-acyltransferase 2 (Q3T1J2; physiological direction left-to-right; by similarity); Gpat3, Glycerol-3-phosphate acyltransferase 3 (Q4V8J4; physiological direction left-to-right; by similarity); Abhd5, 1-acylglycerol-3-phosphate O-acyltransferase ABHD5 (Q6QA69; physiological direction left-to-right; by similarity)
- Sus scrofa (Pig): ABHD5, 1-acylglycerol-3-phosphate O-acyltransferase ABHD5 (Q5EE05; physiological direction left-to-right; by similarity)
- Xenopus laevis (African clawed frog): gpat3, Glycerol-3-phosphate acyltransferase 3 (Q68F37; physiological direction left-to-right; by similarity)

Literature: PMID:21173190, PMID:18772128, PMID:21873652, PMID:16620771, PMID:26417903, PMID:19318427, PMID:20363836, PMID:22090344, PMID:17675291, PMID:19801371, PMID:19114731

These participants make up RHEA:33187: 1-hexadecanoyl-sn-glycero-3-phosphate + (9Z)-octadecenoyl-CoA = 1-hexadecanoyl-2-(9Z-octadecenoyl)-sn-glycero-3-phosphate + CoA
Gene Ontology function: GO:0003841 1-acylglycerol-3-phosphate O-acyltransferase activity
Specific form of: a 1-acyl-sn-glycero-3-phosphate + an acyl-CoA = a 1,2-diacyl-sn-glycero-3-phosphate + CoA (RHEA:19709)
